CRL4-DCAF8 E3 ubiquitin ligase complex, CUL4B variant
Organism: Homo sapiens
Complex Portal accession: CPX-2816
Also called: CRL4(DCAF8)
Assembly: Heterotetramer

E3 ubiquitin ligase which catalyzes the transfer of ubiquitin from an E2 enzyme to a substrate bound to a substrate receptor DCAF8. The complex is active in epigenetic regulation through the ubiquitination and subsequent destruction of the HELLS lymphoid-specific helicase (Q9NRZ9) and DNMT3A cysteine methyltransferase DNMT3A (Q9Y6K1).

Properties: The cullin protein (CUL4A/B) acts as an assembly factor that provides a scaffold for assembly of a RING box-domain protein (RBX1), the adaptor protein (DDB1) and a substrate receptor known as a DCAFs (DDB1 and Cullin4-Associated Factor) recruited by DDB1 which in turn recognize specific substrate proteins for ubiquitination. DDB1 uses one of its three beta-propeller domains to anchor to the N-terminal region of CUL4 whilst the other two form an interwoven double-propeller U-shaped fold which provide a binding surface for DCAF proteins.

Gene Ontology: Cul4B-RING E3 ubiquitin ligase complex (GO:0031465); ubiquitin binding (GO:0043130); ubiquitin protein ligase activity (GO:0061630); regulation of gene expression, epigenetic (GO:0040029)

Components:
RBX1 (E3 ubiquitin-protein ligase RBX1, UniProt P62877), 1 copy
CUL4B (Cullin-4B, UniProt Q13620), 1 copy
DDB1 (DNA damage-binding protein 1, UniProt Q16531), 1 copy
DCAF8 (DDB1- and CUL4-associated factor 8, UniProt Q5TAQ9), 1 copy

EC: 2.3.2.27
PDB structures: 3I8E
Evidence: biological system reconstruction evidence based on inference from background scientific knowledge used in manual assertion (ECO:0005547)
References: PMID 19966799, PMID 16949367, PMID 34429321, PMID 33288900